Automatic matches of the figure's words to Homo sapiens gene names (unchecked): ARF4, CAPS, ASAP1, ARF3, ARF5, ARL1, ARF1, GBF1

Paper: PMC3245550
Pathway figure: Arf Family G Proteins and their regulators: roles in membrane transport, development and disease
